# draxin
KEGG ortholog K25511
Symbol: DRAXIN

## Functional classification
KEGG Orthology (KO) > Not Included in Pathway or Brite > Unclassified: signaling and cellular processes > Signaling proteins

## Genes in model organisms
Homo sapiens (human): DRAXIN
Mus musculus (house mouse): Draxin
Rattus norvegicus (rat): Draxin
Danio rerio (zebrafish): draxinb, draxina

## References
Miyake A et al. Neucrin is a novel neural-specific secreted antagonist to canonical Wnt signaling. Biochem Biophys Res Commun 390:1051-5 (2009) PMID:19857465
